# 6-Methylpretetramide
KEGG compound C06629
Also called: 1,3,10,11,12-Pentahydroxy-6-methyltetracene-2-carboxamide

Properties:
- Formula: C20H15NO6
- Exact mass: 365.0899
- Mol weight: 365.33

Reactions:
- 6-Methylpretetramide + NADPH + Oxygen + H+ <=> 4-Hydroxy-6-methylpretetramide + NADP+ + H2O (R05463, EC 1.14.13.232)
- S-Adenosyl-L-methionine + Pretetramid <=> S-Adenosyl-L-homocysteine + 6-Methylpretetramide (R09189, EC 2.1.1.-)
- 6-Methylpretetramide + 2 NADPH + 2 H+ + 2 Oxygen <=> 4-Keto-anhydrotetracycline + 2 NADP+ + 2 H2O (R09190, EC 1.14.13.232, 1.14.13.233)

Pathways:
- Tetracycline biosynthesis (map00253)
- Biosynthesis of type II polyketide products (map01057)
- Metabolic pathways (map01100)
- Biosynthesis of secondary metabolites (map01110)

Modules:
- Tetracycline/oxytetracycline biosynthesis, pretetramide => tetracycline/oxytetracycline (M00780)
- Chlortetracycline biosynthesis, pretetramide => chlortetracycline (M00823)

Cross-references:
- PubChem: 8855
- NIKKAJI: J2.622.010F
